Dietary Fiber
Rattus norvegicus, Comparative Toxicogenomics Database, MeSH D004043

Effects on cell and tissue processes:
- [Butyric Acid co-treated with Dietary Fiber] inhibits the reaction [Streptozocin results in decreased lactase activity], in Kidney (PMID 12428451)
- Dietary Fiber inhibits the reaction [Streptozocin results in decreased lactase activity], in Kidney (PMID 12428451)
- [Butyric Acid co-treated with Dietary Fiber] inhibits the reaction [Streptozocin results in decreased maltose alpha-glucosidase activity], in Kidney (PMID 12428451)
- [Butyric Acid co-treated with Dietary Fiber] inhibits the reaction [Streptozocin results in increased maltose alpha-glucosidase activity], in Intestines (PMID 12428451)
- Dietary Fiber inhibits the reaction [Streptozocin results in decreased maltose alpha-glucosidase activity], in Kidney (PMID 12428451)
- Dietary Fiber inhibits the reaction [Streptozocin results in increased maltose alpha-glucosidase activity], in Intestines (PMID 12428451)
- [Butyric Acid co-treated with Dietary Fiber] inhibits the reaction [Streptozocin results in decreased sucrose alpha-glucosidase activity], in Kidney (PMID 12428451)
- [Butyric Acid co-treated with Dietary Fiber] inhibits the reaction [Streptozocin results in increased sucrose alpha-glucosidase activity], in Intestines (PMID 12428451)
- Dietary Fiber inhibits the reaction [Streptozocin results in decreased sucrose alpha-glucosidase activity], in Kidney (PMID 12428451)
- Dietary Fiber inhibits the reaction [Streptozocin results in increased sucrose alpha-glucosidase activity], in Intestines (PMID 12428451)
